# inosine kinase
EC 2.7.1.73
Class: Transferases > Transferring phosphorus-containing groups > Phosphotransferases with an alcohol group as acceptor
Systematic name: ATP:inosine 5'-phosphotransferase
Also called: inosine-guanosine kinase; inosine kinase (phosphorylating)

Reaction
* ATP + inosine = ADP + IMP

Reactions in KEGG
* ATP + Guanosine <=> ADP + GMP (R01228)
* ATP + Inosine <=> ADP + IMP (R01131)

Substrates
* ATP; inosine

Products
* ADP; IMP

Pathways
* Purine metabolism (map00230)
* Metabolic pathways (map01100)

Orthologs
* nucleoside kinase (K22026)
* inosine kinase (gsk, K00892): E. coli gsk

History
* EC 2.7.1.73 created 1972

References
* Pierre KJ and LePage GA. Formation of inosine-5'-monophosphate by a kinase in cell-free extracts of Ehrlich ascites cells in vitro. Proc Soc Exp Biol Med 127:432-40 (1968) PMID:5645030
